Metabolic pathway of lactate in cells
Lactate and lactylation in gastrointestinal cancer: Current progress and perspectives (Review). Yufen He, et al. Oncol Rep. 2025 Jan;53(1). PMC11574708, F1

Metabolic pathway of lactate in cells. Glucose is taken up by cells and converted to pyruvate through glycolysis. Pyruvate can enter the mitochondria for aerobic respiration, producing ATP through the TCA cycle and electron transfer chain. Alternatively, under anaerobic conditions, pyruvate is converted into lactate through fermentation, which accumulates and can signal inflammatory pathways like NF-κB. Lactate production and release are regulated by glycolytic gene expression and affect cellular energy homeostasis, supporting various cellular functions. HK2, hexokinase2; PGM, Phosphoglucomutase; HAT, histone acetyltransferases; TCA, Tricarboxylic acid cycle

Automatic matches of the figure's words to Homo sapiens gene names (unchecked): ATP8A2, NFKB1, HK2, KCNA5, KIF2A, KLK2, HOOK2, VCAN
